A compound

[Properties]
* Formula: C6H5ClO4
* Exact mass: 175.9876
* Mol weight: 176.55

[Reactions]
* 4-Chlorocatechol + Oxygen <=> this compound (R05406, EC 1.13.11.2)
* this compound + H+ <=> 2-Hydroxymuconate semialdehyde + Cl- (R05504, EC 1.97.1.-)

[Pathways]
* Chlorocyclohexane and chlorobenzene degradation (map00361)
* Metabolic pathways (map01100)
* Microbial metabolism in diverse environments (map01120)

The compound described above: 5-Chloro-2-hydroxymuconic semialdehyde
KEGG compound C07089

[Cross-references]
* PubChem: 9300
* NIKKAJI: J892.026E
